Organism: Mycobacterium leprae (strain TN)

Member: Probable cytochrome c oxidase subunit 1, gene ctaD (ML1728), UniProt Q9CBQ5, EC 7.1.1.9
  4 Fe(II)-[cytochrome c] + O2 + 8 H(+)(in) = 4 Fe(III)-[cytochrome c] + 2 H2O + 4 H(+)(out) [RHEA:11436]
  Cofactors: Cu(2+), heme
  Location: Cell membrane; Multi-pass membrane protein

Pathway: oxidative phosphorylation (energy metabolism) in Mycobacterium leprae (strain TN).
